mogroside IVX + UDP-alpha-D-glucose = mogroside VX + UDP + H(+)
Rhea reaction RHEA:81959

Left side:
- mogroside IVX: CHEBI:232053; formula C54H92O24, charge 0; SMILES C[C@H](CC[C@@H](O[C@@H]1O[C@H](CO[C@@H]2O[C@H](CO)[C@@H](O)[C@H](O)[C@H]2O)[C@@H](O)[C@H](O)[C@H]1O)C(C)(C)O)[C@H]1CC[C@@]2(C)[C@@H]3CC=C4[C@@H](CC[C@H](O[C@@H]5O[C@H](CO)[C@@H](O)[C@H](O)[C@H]5O[C@@H]5O[C@H](CO)[C@@H](O)[C@H](O)[C@H]5O)C4(C)C)[C@]3(C)[C@H](O)C[C@]12C
- UDP-alpha-D-glucose [UDP-α-D-glucose(2−)]: CHEBI:58885; formula C15H22N2O17P2, charge -2; SMILES O=c1ccn([C@@H]2O[C@H](COP(=O)([O-])OP(=O)([O-])O[C@H]3O[C@H](CO)[C@@H](O)[C@H](O)[C@H]3O)[C@@H](O)[C@H]2O)c(=O)[nH]1
Right side:
- mogroside VX: CHEBI:232054; formula C60H102O29, charge 0; SMILES C[C@H](CC[C@@H](O[C@@H]1O[C@H](CO[C@@H]2O[C@H](CO)[C@@H](O)[C@H](O)[C@H]2O)[C@@H](O)[C@H](O)[C@H]1O[C@@H]1O[C@H](CO)[C@@H](O)[C@H](O)[C@H]1O)C(C)(C)O)[C@H]1CC[C@@]2(C)[C@@H]3CC=C4[C@@H](CC[C@H](O[C@@H]5O[C@H](CO)[C@@H](O)[C@H](O)[C@H]5O[C@@H]5O[C@H](CO)[C@@H](O)[C@H](O)[C@H]5O)C4(C)C)[C@]3(C)[C@H](O)C[C@]12C
- UDP [UDP(3−)]: CHEBI:58223; formula C9H11N2O12P2, charge -3; SMILES O=c1ccn([C@@H]2O[C@H](COP(=O)([O-])OP(=O)([O-])[O-])[C@@H](O)[C@H]2O)c(=O)[nH]1
- H(+) [hydron]: CHEBI:15378; formula H, charge 1; SMILES [H+]
Reaction SMILES (left to right): [H][C@@]12CC=C3C(C)(C)[C@@H](O[C@@H]4O[C@H](CO)[C@@H](O)[C@H](O)[C@H]4O[C@@H]4O[C@H](CO)[C@@H](O)[C@H](O)[C@H]4O)CC[C@@]3([H])[C@]1(C)[C@H](O)C[C@@]1(C)[C@@]2(C)CC[C@]1([H])[C@H](C)CC[C@@H](O[C@@H]1O[C@H](CO[C@@H]2O[C@H](CO)[C@@H](O)[C@H](O)[C@H]2O)[C@@H](O)[C@H](O)[C@H]1O)C(C)(C)O.O=C1C=CN([C@@H]2O[C@H](COP(=O)([O-])OP(=O)([O-])O[C@H]3O[C@H](CO)[C@@H](O)[C@H](O)[C@H]3O)[C@@H](O)[C@H]2O)C(=O)N1>>[H][C@@]12CC=C3C(C)(C)[C@@H](O[C@@H]4O[C@H](CO)[C@@H](O)[C@H](O)[C@H]4O[C@@H]4O[C@H](CO)[C@@H](O)[C@H](O)[C@H]4O)CC[C@@]3([H])[C@]1(C)[C@H](O)C[C@@]1(C)[C@@]2(C)CC[C@]1([H])[C@H](C)CC[C@@H](O[C@@H]1O[C@H](CO[C@@H]2O[C@H](CO)[C@@H](O)[C@H](O)[C@H]2O)[C@@H](O)[C@H](O)[C@H]1O[C@@H]1O[C@H](CO)[C@@H](O)[C@H](O)[C@H]1O)C(C)(C)O.O=C1C=CN([C@@H]2O[C@H](COP(=O)([O-])OP(=O)([O-])[O-])[C@@H](O)[C@H]2O)C(=O)N1.[H+]
Status: approved, chemically balanced.

Literature: PMID:36248741
